CD79A: innate immunity interactions
Curated in InnateDB. Organism: Homo sapiens.

- EBF1 directly interacts with CD79A promoter (direct interaction; EBF1 DNA, CD79A DNA). electrophoretic mobility shift assay, PMID 11994467
- EBF1 physically associates with CD79A promoter (physical association; EBF1 DNA, CD79A DNA). electrophoretic mobility supershift assay, B cell, leukemia cell line, PMID 11994467
- Ebf1 directly interacts with CD79A promoter (direct interaction; CD79A DNA). electrophoretic mobility supershift assay, PMID 11994467